EC 1.10.3.17: superoxide oxidase (BRENDA)
Reaction: 2 O2 + ubiquinol = 2 superoxide + ubiquinone + 2 H+
Class: Oxidoreductases > Acting on diphenols and related substances as donors > With oxygen as acceptor
Synonyms: copper- and zinc-containing superoxide dismutase, Cu,Zn-SOD, Cyb, cybB, cyt b559, Cyt b561, cytochrome b559, cytochrome b561, O2- :Fe(III) oxidoreductase, SOO, superoxide:ubiquinone oxidoreductase

Tiwari, A.; Pospisil, P. Superoxide oxidase and reductase activity of cytochrome b559 in photosystem II (2009), Biochim. Biophys. Acta, 1787, 985-994 .
Organisms: Spinacia oleracea
Natural substrates and products: 2 O2 + ubiquinol -> 2 superoxide + ubiquinone + 2 H+
Localisation: membrane
Source tissue: leaf
Names used: cyt b559; cytochrome b559

Srivastava, M.; Duong, L.T.; Fleming, P.J. Cytochrome b561 catalyzes transmembrane electron transfer (1984), J. Biol. Chem., 259, 8072-8075 .
Organisms: Bos taurus
Substrates and products: when the reconstituted cytochrome-containing vesicles were preloaded with ascorbic acid and cytochrome c is added to the external medium, the internal ascorbic acid is able to reduce the external cytochrome c. This reduction of cytochrome c is dependent on the presence of the enzyme in the membrane
Function: metabolism (the enzyme catalyzes a transmembrane electron transfer)
Localisation: membrane
Source tissue: adrenal medulla
Names used: Cyt b561; cytochrome b561

Murakami, H.; Kita, K.; Anraku, Y. Purification and properties of a diheme cytochrome b561 of the Escherichia coli respiratory chain (1986), J. Biol. Chem., 261, 548-551 .
Organisms: Escherichia coli
Substrates and products: the enzyme does not bind CO; products: (not stated)
Cofactors: heme the diheme cytochrome contains 91.2 nmol of heme per mg of protein
Function: metabolism the enzyme functions as an intermediary electron-transferring component before ubiquinone in the respiratory chain of Escherichia coli K-12 Escherichia coli
Localisation: cytoplasmic membrane
Subunits: x * 18000, SDS-PAGE
pI: isoelectric focusing 9.6
Purification: DEAE-Sephacel column chromatography, CM-Sepharose CL-GB column chromatography, and Sephacryl S-200 gel filtration
Names used: cytochrome b561

Liochev, S.I.; Fridovich, I. Copper- and zinc-containing superoxide dismutase can act as a superoxide reductase and a superoxide oxidase (2000), J. Biol. Chem., 275, 38482-38485 .
Organisms: Homo sapiens
Natural substrates and products: superoxide + Fe2+ <=> O2 + Fe3+
Substrates and products: no activities with ferrocyanide or ferricyanide as the redox partners
Metals and ions: Mn2+ (contains Mn2+)
Names used: copper- and zinc-containing superoxide dismutase (can also act as a superoxide reductase and a superoxide oxidase); Cu,Zn-SOD; O2- :Fe(III) oxidoreductase; SOO

Murakami, H.; Kita, K.; Anraku, Y. Cloning of cybB, the gene for cytochrome b561 of Escherichia coli K12 (1984), Mol. Gen. Genet., 198, 1-6 .
Organisms: Escherichia coli
Names used: cybB; cytochrome b561

Lundgren, C.A.K.; Sjoestrand, D.; Biner, O.; Bennett, M.; Rudling, A.; Johansson, A.L.; Brzezinski, P.; Carlsson, J.; von Ballmoos, C.; Hoegbom, M. Scavenging of superoxide by a membrane-bound superoxide oxidase (2018), Nat. Chem. Biol., 14, 788-793 .
Organisms: Escherichia coli
Substrates and products: superoxide + ubiquinone Q2 + H+ -> O2 + ubiquinol Q2
Cofactors: heme (diheme cytochrome b)
Localisation: membrane (integral membrane protein)
Crystal structure: His-selenomethionine-labelled enzyme, sitting drop vapor diffusion method, using 200 mM HEPES pH 7.5, 5% (v/v) glycerol, 25% (w/v) PEG 2000 MME, 50 mM MgCl2
Cloning: expressed in Escherichia coli BL21/pLysS cells
Purification: Ni2+-charged Profinity IMAC resin column chromatography and Biosep-Sec-S3000 gel filtration
Names used: cybB; cytochrome b561; SOO; superoxide:ubiquinone oxidoreductase